iECO103_1326: Transport, Inner Membrane (part 2 of 2)
Organism: Escherichia coli O103:H2 str. 12009
325 reactions and 241 genes.

- Hypoxanthine [periplasm] <=> Hypoxanthine [cytosol]. Hypoxanthine transport (periplasm), no gene assigned.
- ATP [cytosol] + H2O [cytosol] + KDO(2)-lipid IV(A) [cytosol] => ADP [cytosol] + H+ [cytosol] + KDO(2)-lipid IV(A) [periplasm] + Phosphate [cytosol]. KDO(2)-lipid IV A transport via ABC system (periplasm), encoded by msbA [ECO103_0957].
- H+ [periplasm] + L-Lactate [periplasm] <=> H+ [cytosol] + L-Lactate [cytosol]. L-lactate reversible transport via proton symport (periplasm), encoded by glcA [ECO103_3651].
- L-alanine-D-glutamate [periplasm] + H+ [periplasm] => L-alanine-D-glutamate [cytosol] + H+ [cytosol]. L-alanyl-D-glutamate transport in via proton symport (periplasm), encoded by ydgR [ECO103_1775] or yhiP [ECO103_4222] or yjdL [ECO103_4882] or ybgH [ECO103_0702].
- L-alanine-L-glutamate [periplasm] + H+ [periplasm] => L-alanine-L-glutamate [cytosol] + H+ [cytosol]. L-alanyl-L-glutamate transport in via proton symport (periplasm), encoded by ydgR [ECO103_1775] or yhiP [ECO103_4222] or yjdL [ECO103_4882] or ybgH [ECO103_0702].
- H2O [periplasm] <=> H2O [cytosol]. H2O transport via diffusion (periplasm), encoded by aqpZ [ECO103_0919] (can also be spontaneous).
- ATP [cytosol] + H2O [cytosol] + L-Leucine [periplasm] => ADP [cytosol] + H+ [cytosol] + L-Leucine [cytosol] + Phosphate [cytosol]. L-leucine transport via ABC system (periplasm), encoded by (livF [ECO103_4174] and livG [ECO103_4175] and livH [ECO103_4177] and livJ [ECO103_4180] and livM [ECO103_4176]) or (livF [ECO103_4174] and livG [ECO103_4175] and livH [ECO103_4177] and livK [ECO103_4178] and livM [ECO103_4176]).
- H+ [periplasm] + L-Leucine [periplasm] <=> H+ [cytosol] + L-Leucine [cytosol]. L-leucine reversible transport via proton symport (periplasm), encoded by brnQ [ECO103_0375].
- Hydrogen sulfide [cytosol] => Hydrogen sulfide [periplasm]. H2s transport (periplasm), spontaneous (no gene).
- H+ [periplasm] + Lipoate [periplasm] => H+ [cytosol] + Lipoate [cytosol]. Lipoate transport via proton symport (periplasm), no gene assigned.
- H+ [periplasm] + L-Lyxose [periplasm] => H+ [cytosol] + L-Lyxose [cytosol]. L-Lyxose transport via proton symport (periplasm), encoded by rhaT [ECO103_4620].
- 2 H+ [periplasm] + D-Malate [periplasm] => 2 H+ [cytosol] + D-Malate [cytosol]. D-Malate transport via proton symport (2 H) (periplasm), encoded by dctA [ECO103_4256].
- Maltose [periplasm] + Phosphoenolpyruvate [cytosol] => Maltose 6'-phosphate [cytosol] + Pyruvate [cytosol]. Maltose transport via PEP:Pyr PTS (periplasm), encoded by crr [ECO103_2936] and malX [ECO103_1761] and ptsH [ECO103_2934] and ptsI [ECO103_2935].
- Hydrogen [periplasm] <=> Hydrogen [cytosol]. Hydrogen transport diffusion (periplasm), spontaneous (no gene).
- D-Mannose 6-phosphate [periplasm] + 2 Phosphate [cytosol] => D-Mannose 6-phosphate [cytosol] + 2 Phosphate [periplasm]. Mannose-6-phosphate transport via phosphate antiport (periplasm), encoded by uhpT [ECO103_4491].
- D-Mannose [periplasm] + Phosphoenolpyruvate [cytosol] => D-Mannose 6-phosphate [cytosol] + Pyruvate [cytosol]. D-mannose transport via PEP:Pyr PTS (periplasm), encoded by manX [ECO103_2007] and manY [ECO103_2008] and manZ [ECO103_2009] and ptsH [ECO103_2934] and ptsI [ECO103_2935].
- ATP [cytosol] + H2O [cytosol] + L-Methionine [periplasm] => ADP [cytosol] + H+ [cytosol] + L-Methionine [cytosol] + Phosphate [cytosol]. L-methionine transport via ABC system (periplasm), encoded by metI [ECO103_0198] and metN [ECO103_0199] and metQ [ECO103_0197].
- Methanol [periplasm] <=> Methanol [cytosol]. Methanol reversible transport via diffusion (periplasm), spontaneous (no gene).
- ATP [cytosol] + H2O [cytosol] + D-Methionine [periplasm] => ADP [cytosol] + H+ [cytosol] + D-Methionine [cytosol] + Phosphate [cytosol]. D-methionine transport via ABC system (periplasm), encoded by metI [ECO103_0198] and metN [ECO103_0199] and metQ [ECO103_0197].
- ATP [cytosol] + H2O [cytosol] + L-Methionine Sulfoxide [periplasm] => ADP [cytosol] + H+ [cytosol] + L-Methionine Sulfoxide [cytosol] + Phosphate [cytosol]. L-methionine S-oxide transport via ABC system (periplasm), no gene assigned.
- ATP [cytosol] + H2O [cytosol] + L-methionine-R-sulfoxide [periplasm] => ADP [cytosol] + H+ [cytosol] + L-methionine-R-sulfoxide [cytosol] + Phosphate [cytosol]. L-methionine R-oxide transport via ABC system (periplasm), no gene assigned.
- D-Mannitol [periplasm] + Phosphoenolpyruvate [cytosol] => D-Mannitol 1-phosphate [cytosol] + Pyruvate [cytosol]. Mannitol transport via PEP:Pyr PTS (periplasm), encoded by mtlA [ECO103_4583] and ptsH [ECO103_2934] and ptsI [ECO103_2935].
- H+ [periplasm] + Manganese [periplasm] => H+ [cytosol] + Manganese [cytosol]. Manganese (Mn+2) transport in via proton symport (periplasm), encoded by mntH [ECO103_2917].
- 3-hydroxycinnamic acid [periplasm] + H+ [periplasm] <=> 3-hydroxycinnamic acid [cytosol] + H+ [cytosol]. 3-hydroxycinnamic acid transport via proton symport, reversible (periplasm), encoded by mhpT [ECO103_0335].
- ATP [cytosol] + H2O [cytosol] + Methanesulfonate [periplasm] => ADP [cytosol] + H+ [cytosol] + Methanesulfonate [cytosol] + Phosphate [cytosol]. Methanesulfonate transport via ABC system (periplasm), encoded by ssuA [ECO103_0981] and ssuB [ECO103_0978] and ssuC [ECO103_0979].
- Nicotinate [periplasm] => Nicotinate [cytosol]. Nicotinic acid uptake (periplasm), no gene assigned.
- NMN [periplasm] => NMN [cytosol]. NMN permease (periplasm), encoded by pnuC [ECO103_0739].
- H2O [cytosol] + NMN [periplasm] => H+ [cytosol] + Nicotinamide [cytosol] + Alpha-D-Ribose 5-phosphate [cytosol]. NMN transport via NMN glycohydrolase (periplasm) (EC 3.2.2.14), no gene assigned.
- 2 H+ [periplasm] + Orotate [periplasm] => 2 H+ [cytosol] + Orotate [cytosol]. Orotate transport via proton symport (2 H) (periplasm), encoded by dctA [ECO103_4256].
- ATP [cytosol] + H2O [cytosol] + 1,2-didodecanoyl-sn-glycerol 3-phosphate [cytosol] => ADP [cytosol] + H+ [cytosol] + 1,2-didodecanoyl-sn-glycerol 3-phosphate [periplasm] + Phosphate [cytosol]. Phosphatidate transport via ABC system (n-C12:0, periplasm), encoded by msbA [ECO103_0957].
- ATP [cytosol] + H2O [cytosol] + 1,2-ditetradecanoyl-sn-glycerol 3-phosphate [cytosol] => ADP [cytosol] + H+ [cytosol] + 1,2-ditetradecanoyl-sn-glycerol 3-phosphate [periplasm] + Phosphate [cytosol]. Phosphatidate transport via ABC system (n-C14:0, periplasm), encoded by msbA [ECO103_0957].
- ATP [cytosol] + H2O [cytosol] + 1,2-ditetradec-7-enoyl-sn-glycerol 3-phosphate [cytosol] => ADP [cytosol] + H+ [cytosol] + 1,2-ditetradec-7-enoyl-sn-glycerol 3-phosphate [periplasm] + Phosphate [cytosol]. Phosphatidate transport via ABC system (n-C14:1, periplasm), encoded by msbA [ECO103_0957].
- ATP [cytosol] + H2O [cytosol] + 1,2-dihexadecanoyl-sn-glycerol 3-phosphate [cytosol] => ADP [cytosol] + H+ [cytosol] + 1,2-dihexadecanoyl-sn-glycerol 3-phosphate [periplasm] + Phosphate [cytosol]. Phosphatidate transport via ABC system (n-C16:0, periplasm), encoded by msbA [ECO103_0957].
- ATP [cytosol] + H2O [cytosol] + 1,2-dihexadec-9-enoyl-sn-glycerol 3-phosphate [cytosol] => ADP [cytosol] + H+ [cytosol] + 1,2-dihexadec-9-enoyl-sn-glycerol 3-phosphate [periplasm] + Phosphate [cytosol]. Phosphatidate transport via ABC system (n-C16:1, periplasm), encoded by msbA [ECO103_0957].
- ATP [cytosol] + H2O [cytosol] + 1,2-dioctadecanoyl-sn-glycerol 3-phosphate [cytosol] => ADP [cytosol] + H+ [cytosol] + 1,2-dioctadecanoyl-sn-glycerol 3-phosphate [periplasm] + Phosphate [cytosol]. Phosphatidate transport via ABC system (n-C18:0, periplasm), encoded by msbA [ECO103_0957].
- ATP [cytosol] + H2O [cytosol] + 1,2-dioctadec-11-enoyl-sn-glycerol 3-phosphate [cytosol] => ADP [cytosol] + H+ [cytosol] + 1,2-dioctadec-11-enoyl-sn-glycerol 3-phosphate [periplasm] + Phosphate [cytosol]. Phosphatidate transport via ABC system (n-C18:1, periplasm), encoded by msbA [ECO103_0957].
- H+ [periplasm] + Phenylacetaldehyde [periplasm] <=> H+ [cytosol] + Phenylacetaldehyde [cytosol]. Phenylacetaldehyde reversible transport via proton symport (periplasm), no gene assigned.
- ATP [cytosol] + H2O [cytosol] + Phosphatidylethanolamine (didodecanoyl, n-C12:0) [cytosol] => ADP [cytosol] + H+ [cytosol] + Phosphatidylethanolamine (didodecanoyl, n-C12:0) [periplasm] + Phosphate [cytosol]. Phosphatidylethanolamine transport via ABC system (n-C12:0, periplasm), encoded by msbA [ECO103_0957].
- ATP [cytosol] + H2O [cytosol] + Phosphatidylethanolamine (ditetradecanoyl, n-C14:0) [cytosol] => ADP [cytosol] + H+ [cytosol] + Phosphatidylethanolamine (ditetradecanoyl, n-C14:0) [periplasm] + Phosphate [cytosol]. Phosphatidylethanolamine transport via ABC system (n-C14:0, periplasm), encoded by msbA [ECO103_0957].
- ATP [cytosol] + H2O [cytosol] + Phosphatidylethanolamine (ditetradec-7-enoyl, n-C14:1) [cytosol] => ADP [cytosol] + H+ [cytosol] + Phosphatidylethanolamine (ditetradec-7-enoyl, n-C14:1) [periplasm] + Phosphate [cytosol]. Phosphatidylethanolamine transport via ABC system (n-C14:1, periplasm), encoded by msbA [ECO103_0957].
- ATP [cytosol] + H2O [cytosol] + Phosphatidylethanolamine (dihexadecanoyl, n-C16:0) [cytosol] => ADP [cytosol] + H+ [cytosol] + Phosphatidylethanolamine (dihexadecanoyl, n-C16:0) [periplasm] + Phosphate [cytosol]. Phosphatidylethanolamine transport via ABC system (n-C16:0, periplasm), encoded by msbA [ECO103_0957].
- ATP [cytosol] + H2O [cytosol] + Phosphatidylethanolamine (dihexadec-9enoyl, n-C16:1) [cytosol] => ADP [cytosol] + H+ [cytosol] + Phosphatidylethanolamine (dihexadec-9enoyl, n-C16:1) [periplasm] + Phosphate [cytosol]. Phosphatidylethanolamine transport via ABC system (n-C16:1, periplasm), encoded by msbA [ECO103_0957].
- ATP [cytosol] + H2O [cytosol] + Phosphatidylethanolamine (dioctadecanoyl, n-C18:0) [cytosol] => ADP [cytosol] + H+ [cytosol] + Phosphatidylethanolamine (dioctadecanoyl, n-C18:0) [periplasm] + Phosphate [cytosol]. Phosphatidylethanolamine transport via ABC system (n-C18:0, periplasm), encoded by msbA [ECO103_0957].
- ATP [cytosol] + H2O [cytosol] + Phosphatidylethanolamine (dioctadec-11-enoyl, n-C18:1) [cytosol] => ADP [cytosol] + H+ [cytosol] + Phosphatidylethanolamine (dioctadec-11-enoyl, n-C18:1) [periplasm] + Phosphate [cytosol]. Phosphatidylethanolamine transport via ABC system (n-C18:1, periplasm), encoded by msbA [ECO103_0957].
- ATP [cytosol] + H2O [cytosol] + Protoheme [cytosol] => ADP [cytosol] + H+ [cytosol] + Protoheme [periplasm] + Phosphate [cytosol]. Protoheme transport via ABC system (periplasm) (EC 3.6.3.41), encoded by ccmA [ECO103_2676] and ccmB [ECO103_2675] and ccmC [ECO103_2674] and ccmD [ECO103_2673] and ccmE [ECO103_2672].
- ATP [cytosol] + H2O [cytosol] + Phosphatidylglycerol (didodecanoyl, n-C12:0) [cytosol] => ADP [cytosol] + H+ [cytosol] + Phosphatidylglycerol (didodecanoyl, n-C12:0) [periplasm] + Phosphate [cytosol]. Phosphatidylglycerol transport via ABC system (n-C12:0, periplasm), encoded by msbA [ECO103_0957].
- ATP [cytosol] + H2O [cytosol] + Phosphatidylglycerol (ditetradecanoyl, n-C14:0) [cytosol] => ADP [cytosol] + H+ [cytosol] + Phosphatidylglycerol (ditetradecanoyl, n-C14:0) [periplasm] + Phosphate [cytosol]. Phosphatidylglycerol transport via ABC system (n-C14:0, periplasm), encoded by msbA [ECO103_0957].
- ATP [cytosol] + H2O [cytosol] + Phosphatidylglycerol (ditetradec-7-enoyl, n-C14:1) [cytosol] => ADP [cytosol] + H+ [cytosol] + Phosphatidylglycerol (ditetradec-7-enoyl, n-C14:1) [periplasm] + Phosphate [cytosol]. Phosphatidylglycerol transport via ABC system (n-C14:1, periplasm), encoded by msbA [ECO103_0957].
- ATP [cytosol] + H2O [cytosol] + Phosphatidylglycerol (dihexadecanoyl, n-C16:0) [cytosol] => ADP [cytosol] + H+ [cytosol] + Phosphatidylglycerol (dihexadecanoyl, n-C16:0) [periplasm] + Phosphate [cytosol]. Phosphatidylglycerol transport via ABC system (n-C16:0, periplasm), encoded by msbA [ECO103_0957].
- ATP [cytosol] + H2O [cytosol] + Phosphatidylglycerol (dihexadec-9-enoyl, n-C16:1) [cytosol] => ADP [cytosol] + H+ [cytosol] + Phosphatidylglycerol (dihexadec-9-enoyl, n-C16:1) [periplasm] + Phosphate [cytosol]. Phosphatidylglycerol transport via ABC system (n-C16:1, periplasm), encoded by msbA [ECO103_0957].
- H+ [periplasm] + L-Phenylalanine [periplasm] <=> H+ [cytosol] + L-Phenylalanine [cytosol]. L-phenylalanine reversible transport via proton symport (periplasm), encoded by yddG [ECO103_1602] or aroP [ECO103_0112] or pheP [ECO103_0581].
- ATP [cytosol] + H2O [cytosol] + Phosphatidylglycerol (dioctadecanoyl, n-C18:0) [cytosol] => ADP [cytosol] + H+ [cytosol] + Phosphatidylglycerol (dioctadecanoyl, n-C18:0) [periplasm] + Phosphate [cytosol]. Phosphatidylglycerol transport via ABC system (n-C18:0, periplasm), encoded by msbA [ECO103_0957].
- ATP [cytosol] + H2O [cytosol] + Phosphatidylglycerol (dioctadec-11-enoyl, n-C18:1) [cytosol] => ADP [cytosol] + H+ [cytosol] + Phosphatidylglycerol (dioctadec-11-enoyl, n-C18:1) [periplasm] + Phosphate [cytosol]. Phosphatidylglycerol transport via ABC system (n-C18:1, periplasm), encoded by msbA [ECO103_0957].
- ATP [cytosol] + H2O [cytosol] + Phosphatidylglycerophosphate (didodecanoyl, n-C12:0) [cytosol] => ADP [cytosol] + H+ [cytosol] + Phosphatidylglycerophosphate (didodecanoyl, n-C12:0) [periplasm] + Phosphate [cytosol]. Phosphatidylglycerophosphate transport via ABC system (n-C12:0, periplasm), encoded by msbA [ECO103_0957].
- ATP [cytosol] + H2O [cytosol] + Phosphatidylglycerophosphate (ditetradecanoyl, n-C14:0) [cytosol] => ADP [cytosol] + H+ [cytosol] + Phosphatidylglycerophosphate (ditetradecanoyl, n-C14:0) [periplasm] + Phosphate [cytosol]. Phosphatidylglycerophosphate transport via ABC system (n-C14:0, periplasm), encoded by msbA [ECO103_0957].
- ATP [cytosol] + H2O [cytosol] + Phosphatidylglycerophosphate (ditetradec-7-enoyl, n-C14:1) [cytosol] => ADP [cytosol] + H+ [cytosol] + Phosphatidylglycerophosphate (ditetradec-7-enoyl, n-C14:1) [periplasm] + Phosphate [cytosol]. Phosphatidylglycerophosphate transport via ABC system (n-C14:1, periplasm), encoded by msbA [ECO103_0957].
- ATP [cytosol] + H2O [cytosol] + Phosphatidylglycerophosphate (dihexadecanoyl, n-C16:0) [cytosol] => ADP [cytosol] + H+ [cytosol] + Phosphatidylglycerophosphate (dihexadecanoyl, n-C16:0) [periplasm] + Phosphate [cytosol]. Phosphatidylglycerophosphate transport via ABC system (n-C16:0, periplasm), encoded by msbA [ECO103_0957].
- ATP [cytosol] + H2O [cytosol] + Phosphatidylglycerophosphate (dihexadec-9-enoyl, n-C16:1) [cytosol] => ADP [cytosol] + H+ [cytosol] + Phosphatidylglycerophosphate (dihexadec-9-enoyl, n-C16:1) [periplasm] + Phosphate [cytosol]. Phosphatidylglycerophosphate transport via ABC system (n-C16:1, periplasm), encoded by msbA [ECO103_0957].
- ATP [cytosol] + H2O [cytosol] + Phosphatidylglycerophosphate (dioctadecanoyl, n-C18:0) [cytosol] => ADP [cytosol] + H+ [cytosol] + Phosphatidylglycerophosphate (dioctadecanoyl, n-C18:0) [periplasm] + Phosphate [cytosol]. Phosphatidylglycerophosphate transport via ABC system (n-C18:0, periplasm), encoded by msbA [ECO103_0957].
- ATP [cytosol] + H2O [cytosol] + Phosphatidylglycerophosphate (dioctadec-11-enoyl, n-C18:1) [cytosol] => ADP [cytosol] + H+ [cytosol] + Phosphatidylglycerophosphate (dioctadec-11-enoyl, n-C18:1) [periplasm] + Phosphate [cytosol]. Phosphatidylglycerophosphate transport via ABC system (n-C18:1, periplasm), encoded by msbA [ECO103_0957].
- Sodium [periplasm] + (R)-Pantothenate [periplasm] => Sodium [cytosol] + (R)-Pantothenate [cytosol]. Pantothenate sodium symporter (periplasm), encoded by panF [ECO103_3997].
- Propanal [cytosol] <=> Propanal [periplasm]. Propanal transport via channel (periplasm), no gene assigned.
- Sodium [periplasm] + Propionate (n-C3:0) [periplasm] => Sodium [cytosol] + Propionate (n-C3:0) [cytosol]. Na+/Propionate symporter (periplasm), encoded by putP [ECO103_1061].
- ATP [cytosol] + H2O [cytosol] + Putrescine [periplasm] => ADP [cytosol] + H+ [cytosol] + Phosphate [cytosol] + Putrescine [cytosol]. Putrescine transport via ABC system (periplasm) (EC 3.6.3.31), encoded by (potF [ECO103_0898] and potG [ECO103_0899] and potH [ECO103_0900] and potI [ECO103_0901]) or (potA [ECO103_1233] and potB [ECO103_1232] and potC [ECO103_1169] and potD [ECO103_1168]) or (ydcS [ECO103_1570] and ydcT [ECO103_1571] and ydcU [ECO103_1572] and ydcV [ECO103_1573]).
- Ornithine [cytosol] + Putrescine [periplasm] <=> Ornithine [periplasm] + Putrescine [cytosol]. Putrescine/ornithine antiporter (periplasm), encoded by potE [ECO103_0686].
- L-Arginine [periplasm] + Ornithine [cytosol] <=> L-Arginine [cytosol] + Ornithine [periplasm]. Arginine/ornithine antiporter (periplasm), encoded by ydgI [ECO103_1745].
- Agmatine [cytosol] + L-Arginine [periplasm] <=> Agmatine [periplasm] + L-Arginine [cytosol]. Arginine/agmatine antiport (periplasm), encoded by adiC [ECO103_4867].
- L-Arginine [cytosol] + H+ [periplasm] => L-Arginine [periplasm] + H+ [cytosol]. L-arginine transport out via proton antiport (cytoplasm to periplasm), encoded by argO [ECO103_3498].
- L-Arginine [periplasm] + ATP [cytosol] + H2O [cytosol] => ADP [cytosol] + L-Arginine [cytosol] + H+ [cytosol] + Phosphate [cytosol]. L-arginine transport via ABC system (periplasm) (EC 3.6.3.21), encoded by (argT [ECO103_2774] and hisM [ECO103_2771] and hisP [ECO103_2770] and hisQ [ECO103_2772]) or (artI [ECO103_0907] and artJ [ECO103_0904] and artM [ECO103_0905] and artP [ECO103_0908] and artQ [ECO103_0906]).
- ATP [cytosol] + H2O [cytosol] + Ornithine [periplasm] => ADP [cytosol] + H+ [cytosol] + Ornithine [cytosol] + Phosphate [cytosol]. Ornithine transport via ABC system (periplasm) (EC 3.6.3.21), encoded by argT [ECO103_2774] and hisM [ECO103_2771] and hisP [ECO103_2770] and hisQ [ECO103_2772].
- H+ [periplasm] + Putrescine [periplasm] => H+ [cytosol] + Putrescine [cytosol]. Putrescine transport in via proton symport, encoded by puuP [ECO103_1460] or potE [ECO103_0686].
- Pyridoxamine [periplasm] => Pyridoxamine [cytosol]. Pyridoxamine import, no gene assigned.
- ATP [cytosol] + H2O [cytosol] + D-Ribose [periplasm] => ADP [cytosol] + H+ [cytosol] + Phosphate [cytosol] + D-Ribose [cytosol]. D-ribose transport via ABC system (periplasm) (EC 3.6.3.17), encoded by (yjfF [ECO103_5027] and ytfQ [ECO103_5024] and ytfR [ECO103_5025] and ytfT [ECO103_5026]) or (rbsA [ECO103_4408] and rbsB [ECO103_4406] and rbsC [ECO103_4407] and rbsD [ECO103_4409]) or (ECO103_4839 and albP [ECO103_4841] and alsC [ECO103_4838]).
- Pyridoxine [periplasm] => Pyridoxine [cytosol]. Pyridoxine import, no gene assigned.
- Pyridoxal [periplasm] => Pyridoxal [cytosol]. Pyridoxal import, no gene assigned.
- H+ [periplasm] + L-Rhamnose [periplasm] => H+ [cytosol] + L-Rhamnose [cytosol]. L-rhamnose transport via proton symport (periplasm), encoded by rhaT [ECO103_4620].
- Quinate [periplasm] <=> Quinate [cytosol]. Quinate transport (periplasm), no gene assigned.
- Phosphoenolpyruvate [cytosol] + D-Sorbitol [periplasm] => Pyruvate [cytosol] + D-Sorbitol 6-phosphate [cytosol]. D-sorbitol transport via PEP:Pyr PTS (periplasm), encoded by ptsH [ECO103_2934] and ptsI [ECO103_2935] and srlA [ECO103_3237] and srlB [ECO103_3239] and srlE [ECO103_3238].
- H+ [periplasm] + L-Serine [periplasm] <=> H+ [cytosol] + L-Serine [cytosol]. L-serine reversible transport via proton symport (periplasm), encoded by sdaC [ECO103_3339] or tdcC [ECO103_3863].
- Sodium [periplasm] + L-Serine [periplasm] => Sodium [cytosol] + L-Serine [cytosol]. L-serine via sodium symport (periplasm), encoded by sstT [ECO103_3834].
- Phosphoenolpyruvate [cytosol] + Sucrose [periplasm] => Pyruvate [cytosol] + Sucrose 6-phosphate [cytosol]. Sucrose transport via PEP:Pyr  (periplasm), encoded by crr [ECO103_2936] and murP [ECO103_2947] and ptsH [ECO103_2934] and ptsI [ECO103_2935].
- ATP [cytosol] + H2O [cytosol] + Sulfoacetate [periplasm] => ADP [cytosol] + H+ [cytosol] + Phosphate [cytosol] + Sulfoacetate [cytosol]. Sulfoacetate transport via ABC system (periplasm), encoded by ssuA [ECO103_0981] and ssuB [ECO103_0978] and ssuC [ECO103_0979].
- H+ [periplasm] + Shikimate [periplasm] => H+ [cytosol] + Shikimate [cytosol]. Shikimate transport in via proton symport (periplasm), encoded by shiA [ECO103_2445].
- 3 H+ [periplasm] + D-tartrate [periplasm] => 3 H+ [cytosol] + D-tartrate [cytosol]. D-tartrate transport via proton symport (3 H) (periplasm), encoded by dcuB [ECO103_4875].
- ATP [cytosol] + H2O [cytosol] + Taurine [periplasm] => ADP [cytosol] + H+ [cytosol] + Phosphate [cytosol] + Taurine [cytosol]. Taurine transport via ABC system (periplasm) (EC 3.6.3.36), encoded by tauA [ECO103_0344] and tauB [ECO103_0345] and tauC [ECO103_0346].
- Protein disulfide isomerase II (oxidized) [periplasm] + Fused thiol:disulfide interchange protein (reduced) [cytosol] => Protein disulfide isomerase II (reduced) [periplasm] + Fused thiol:disulfide interchange protein (oxidized) [cytosol]. Thiol:disulfide reductase (DsbC), encoded by dsbC [ECO103_3468] and dipZ [ECO103_4931].
- Fused thiol:disulfide interchange protein (reduced) [cytosol] + Periplasmic disulfide isomerase/thiol-disulphide oxidase (oxidized) [periplasm] => Fused thiol:disulfide interchange protein (oxidized) [cytosol] + Periplasmic disulfide isomerase/thiol-disulphide oxidase (reduced) [periplasm]. Thiol:disulfide reductase (DsbG), encoded by dipZ [ECO103_4931] and dsbG [ECO103_0613].
- Phosphoenolpyruvate [cytosol] + Trehalose [periplasm] => Pyruvate [cytosol] + Alpha,alpha'-Trehalose 6-phosphate [cytosol]. Trehalose transport via PEP:Pyr PTS (periplasm) (EC 2.7.1.69), encoded by crr [ECO103_2936] and ptsH [ECO103_2934] and ptsI [ECO103_2935] and treB [ECO103_5036].
- H+ [periplasm] + Thymidine [periplasm] => H+ [cytosol] + Thymidine [cytosol]. Thymidine transport in via proton symport (periplasm), encoded by nupC [ECO103_2918] or nupG [ECO103_3547].
- H+ [periplasm] + Thymidine [periplasm] <=> H+ [cytosol] + Thymidine [cytosol]. Thymidine transport in via proton symport (periplasm), encoded by xapB [ECO103_2924].
- H+ [periplasm] + L-Tryptophan [periplasm] <=> H+ [cytosol] + L-Tryptophan [cytosol]. L-tryptophan reversible transport via proton symport (periplasm), encoded by mtr [ECO103_3910] or tnaB [ECO103_4449] or yddG [ECO103_1602] or aroP [ECO103_0112].
- ATP [cytosol] + H2O [cytosol] + Thiamin [periplasm] => ADP [cytosol] + H+ [cytosol] + Phosphate [cytosol] + Thiamin [cytosol]. Thiamine transport via ABC system (periplasm), encoded by tbpA [ECO103_0069] and thiP [ECO103_0068] and thiQ [ECO103_0067].
- H+ [periplasm] + Thymine [cytosol] => H+ [cytosol] + Thymine [periplasm]. Thymine transport out via proton antiport (periplasm), no gene assigned.
- H+ [periplasm] + L-Tyrosine [periplasm] <=> H+ [cytosol] + L-Tyrosine [cytosol]. L-tyrosine reversible transport via proton symport (periplasm), encoded by yddG [ECO103_1602] or tyrP [ECO103_2166] or aroP [ECO103_0112] or pheP [ECO103_0581].
- H+ [periplasm] + Xanthine [periplasm] => H+ [cytosol] + Xanthine [cytosol]. Xanthine transport in via proton symport (periplasm), encoded by yicE [ECO103_4503] or ygfO [ECO103_3457].
- Xanthine [periplasm] <=> Xanthine [cytosol]. Xanthine reversible transport (periplasm), no gene assigned.
- H+ [periplasm] + Xanthosine [periplasm] <=> H+ [cytosol] + Xanthosine [cytosol]. Xanthosine transport via proton symport (periplasm), encoded by xapB [ECO103_2924].
- H+ [periplasm] + Phenylpropanoate [periplasm] <=> H+ [cytosol] + Phenylpropanoate [cytosol]. 3-phenylpropionate transport via proton symport, reversible (periplasm), encoded by hcaT [ECO103_3053].
- H+ [periplasm] + L-Xylulose [periplasm] => H+ [cytosol] + L-Xylulose [cytosol]. L-xylulose transport in via proton symport (periplasm), encoded by yiaM [ECO103_4657] and yiaN [ECO103_4656] and yiaO [ECO103_4655].
- ATP [cytosol] + H2O [cytosol] + D-Xylose [periplasm] => ADP [cytosol] + H+ [cytosol] + Phosphate [cytosol] + D-Xylose [cytosol]. D-xylose transport via ABC system (periplasm), encoded by xylF [ECO103_4668] and xylG [ECO103_4667] and xylH [ECO103_4666].
- H+ [periplasm] + D-Xylose [periplasm] => H+ [cytosol] + D-Xylose [cytosol]. D-xylose transport in via proton symport (periplasm), encoded by xylE [ECO103_4779].
- H+ [periplasm] + Hexanoate (n-C6:0) [periplasm] <=> H+ [cytosol] + Hexanoate (n-C6:0) [cytosol]. Hexanoate transport via proton symport, reversible (periplasm), no gene assigned.
- H+ [periplasm] + Uracil [periplasm] => H+ [cytosol] + Uracil [cytosol]. Uracil transport in via proton symport (periplasm), encoded by uraA [ECO103_3014].
- H+ [periplasm] + Uracil [periplasm] <=> H+ [cytosol] + Uracil [cytosol]. Uracil transport in via proton symport (periplasm), encoded by ycdG [ECO103_1052].
- Urea [periplasm] <=> Urea [cytosol]. Urea transport via facilitate diffusion (periplasm), encoded by glpF [ECO103_4601].
- H+ [periplasm] + Uridine [periplasm] => H+ [cytosol] + Uridine [cytosol]. Uridine transport in via proton symport (periplasm), encoded by nupC [ECO103_2918] or nupG [ECO103_3547].
- H+ [periplasm] + Uridine [periplasm] <=> H+ [cytosol] + Uridine [cytosol]. Uridine transport in via proton symport (periplasm), encoded by xapB [ECO103_2924].
- ATP [cytosol] + H2O [cytosol] + L-Valine [periplasm] => ADP [cytosol] + H+ [cytosol] + Phosphate [cytosol] + L-Valine [cytosol]. L-valine transport via ABC system (periplasm), encoded by livF [ECO103_4174] and livG [ECO103_4175] and livH [ECO103_4177] and livJ [ECO103_4180] and livM [ECO103_4176].
- H+ [periplasm] + L-Valine [periplasm] <=> H+ [cytosol] + L-Valine [cytosol]. L-valine reversible transport via proton symport (periplasm), encoded by brnQ [ECO103_0375] or (ygaH [ECO103_3223] and ygaZ [ECO103_3222]).
- 4-Hydroxy-L-threonine [periplasm] + H+ [periplasm] <=> 4-Hydroxy-L-threonine [cytosol] + H+ [cytosol]. 4-hydroxy-L-threonine transport, encoded by tdcC [ECO103_3863].
- ATP [cytosol] + H2O [cytosol] + L-Prolinylglycine [periplasm] => ADP [cytosol] + H+ [cytosol] + Phosphate [cytosol] + L-Prolinylglycine [cytosol]. L-Prolinylglycine (Pro-Gly) transport via ABC system (periplasm), encoded by dppA [ECO103_4276] and dppB [ECO103_4275] and dppC [ECO103_4274] and dppD [ECO103_4273] and dppF [ECO103_4272].
- ATP [cytosol] + H2O [cytosol] + L-Proline [periplasm] => ADP [cytosol] + H+ [cytosol] + Phosphate [cytosol] + L-Proline [cytosol]. L-proline transport via ABC system (periplasm), encoded by proV [ECO103_3218] and proW [ECO103_3219] and proX [ECO103_3220].
- H+ [periplasm] + L-Proline [periplasm] <=> H+ [cytosol] + L-Proline [cytosol]. L-proline reversible transport via proton symport (periplasm), encoded by proP [ECO103_4863].
- 1-deoxy-D-xylulose [periplasm] + H+ [periplasm] => 1-deoxy-D-xylulose [cytosol] + H+ [cytosol]. 1-deoxy-d-xyluose transport, no gene assigned.
- Sodium [periplasm] + L-Proline [periplasm] => Sodium [cytosol] + L-Proline [cytosol]. Na+/Proline-L symporter (periplasm), encoded by putP [ECO103_1061].
- H+ [periplasm] + Psicoselysine [periplasm] => H+ [cytosol] + Psicoselysine [cytosol]. Psicoselysine transport via proton symport (periplasm), encoded by frlA [ECO103_4089].
- N-Acetyl-D-galactosamine [periplasm] + Phosphoenolpyruvate [cytosol] => N Acetyl D galactosamine 6 phosphate [cytosol] + Pyruvate [cytosol]. N-Acetyl-D-galactosamine transport via PEP:Pyr PTS  (periplasm), encoded by agaV [ECO103_3878] and agrW [ECO103_3879] and ECO103_3880 and ECO103_3881 and agaA [ECO103_3882].
- L-Arabinose [periplasm] + ATP [cytosol] + H2O [cytosol] => ADP [cytosol] + L-Arabinose [cytosol] + H+ [cytosol] + Phosphate [cytosol]. L-arabinose transport via ABC system (periplasm) (EC 3.6.3.17), encoded by araF [ECO103_2160] and araG [ECO103_2159] and araH [ECO103_2158].
- L-Arabinose [periplasm] + H+ [periplasm] <=> L-Arabinose [cytosol] + H+ [cytosol]. L-arabinose transport via proton symport (periplasm), encoded by araE [ECO103_3401].
- L-Arabinose [cytosol] + H+ [periplasm] => L-Arabinose [periplasm] + H+ [cytosol]. L-arabinose transport via proton antiport (periplasm), encoded by ydeA [ECO103_1659].
- 1,5-Diaminopentane [cytosol] + H+ [periplasm] + L-Lysine [periplasm] => 1,5-Diaminopentane [periplasm] + H+ [cytosol] + L-Lysine [cytosol]. Lysine/Cadaverine antiporter (periplasm), encoded by cadB [ECO103_4884].
- H+ [periplasm] + L-Lysine [cytosol] => H+ [cytosol] + L-Lysine [periplasm]. L-lysine transport out via proton antiport (cytoplasm to periplasm), encoded by argO [ECO103_3498].
- ATP [cytosol] + H2O [cytosol] + L-Lysine [periplasm] => ADP [cytosol] + H+ [cytosol] + L-Lysine [cytosol] + Phosphate [cytosol]. L-lysine transport via ABC system (periplasm) (EC 3.6.3.21), encoded by argT [ECO103_2774] and hisM [ECO103_2771] and hisP [ECO103_2770] and hisQ [ECO103_2772].
- H+ [periplasm] + L-Lysine [periplasm] => H+ [cytosol] + L-Lysine [cytosol]. L-lysine transport in via proton symport (periplasm), encoded by lysP [ECO103_2631].
- Citrate [cytosol] + H+ [periplasm] => Citrate [periplasm] + H+ [cytosol]. Citrate transport out via proton antiport (periplasm), no gene assigned.
- Citrate [periplasm] + Succinate [cytosol] => Citrate [cytosol] + Succinate [periplasm]. Citrate transport via succinate antiport (periplasm), encoded by citT [ECO103_0620].
- 2 H+ [periplasm] + Succinate [periplasm] => 2 H+ [cytosol] + Succinate [cytosol]. Succinate transport via proton symport (2 H) (periplasm), encoded by dctA [ECO103_4256].
- L-Aspartate [periplasm] + Succinate [cytosol] => L-Aspartate [cytosol] + Succinate [periplasm]. Succinate:aspartate antiporter (periplasm), encoded by dcuA [ECO103_4933] or dcuB [ECO103_4875] or dcuC [ECO103_0629]. Closed in the default model.
- 3 H+ [periplasm] + Succinate [periplasm] => 3 H+ [cytosol] + Succinate [cytosol]. Succintate transport via proton symport (3 H) (periplasm), encoded by dcuB [ECO103_4875] or dcuA [ECO103_4933].
- H+ [periplasm] + Succinate [cytosol] => H+ [cytosol] + Succinate [periplasm]. Succinate transport out via proton antiport (periplasm), no gene assigned.
- Succinate [cytosol] + L-tartrate [periplasm] <=> Succinate [periplasm] + L-tartrate [cytosol]. Tartrate/succinate antiporter (periplasm), encoded by ygjE [ECO103_3743].
- Fumarate [periplasm] + Succinate [cytosol] => Fumarate [cytosol] + Succinate [periplasm]. Succinate:fumarate antiporter (periplasm), encoded by dcuB [ECO103_4875] or dcuC [ECO103_0629] or dcuA [ECO103_4933]. Closed in the default model.
- L-Malate [periplasm] + Succinate [cytosol] => L-Malate [cytosol] + Succinate [periplasm]. Succinate:malate antiporter (periplasm), encoded by dcuA [ECO103_4933] or dcuB [ECO103_4875] or dcuC [ECO103_0629]. Closed in the default model.
- H+ [periplasm] + L-Malate [cytosol] => H+ [cytosol] + L-Malate [periplasm]. L-malate transport out via proton antiport (periplasm), no gene assigned.
- 2 H+ [periplasm] + L-Malate [periplasm] => 2 H+ [cytosol] + L-Malate [cytosol]. Malate transport via proton symport (2 H) (periplasm), encoded by dctA [ECO103_4256].
- 3 H+ [periplasm] + L-Malate [periplasm] => 3 H+ [cytosol] + L-Malate [cytosol]. Malate transport via proton symport (3 H) (periplasm), encoded by dcuB [ECO103_4875] or dcuA [ECO103_4933].
- Succinate [cytosol] + D-tartrate [periplasm] => Succinate [periplasm] + D-tartrate [cytosol]. Succinate:D-tartrate antiporter (periplasm), encoded by dcuB [ECO103_4875]. Closed in the default model.
- ATP [cytosol] + L-Cysteine [cytosol] + H2O [cytosol] => ADP [cytosol] + L-Cysteine [periplasm] + H+ [cytosol] + Phosphate [cytosol]. L-cysteine export via ABC system (cytoplasm to periplasm) (EC 3.6.3.21), encoded by cydC [ECO103_0929] and cydD [ECO103_0930].
- ATP [cytosol] + L-Cysteine [periplasm] + H2O [cytosol] => ADP [cytosol] + L-Cysteine [cytosol] + H+ [cytosol] + Phosphate [cytosol]. L-cysteine uptake via ABC system (periplasm) (EC 3.6.3.21), no gene assigned.
- L-Cysteine [cytosol] => L-Cysteine [periplasm]. L-cysteine export via facilitated transport, encoded by yfiK [ECO103_3157] or eamA [ECO103_1671].
- ATP [cytosol] + D-Carnitine [periplasm] + H2O [cytosol] => ADP [cytosol] + D-Carnitine [cytosol] + H+ [cytosol] + Phosphate [cytosol]. D-carnitine transport via ABC system (periplasm), encoded by proV [ECO103_3218] and proW [ECO103_3219] and proX [ECO103_3220].
- D-Carnitine [periplasm] + H+ [periplasm] <=> D-Carnitine [cytosol] + H+ [cytosol]. D-carnitine outward transport (H+ antiport), encoded by proP [ECO103_4863].
- D-Carnitine [cytosol] + L-Carnitine [periplasm] => D-Carnitine [periplasm] + L-Carnitine [cytosol]. L-carnitine/D-carnitine antiporter (periplasm), encoded by caiT [ECO103_0042].
- Formate [periplasm] + H+ [periplasm] => Formate [cytosol] + H+ [cytosol]. Formate transport via proton symport (uptake only, periplasm), encoded by focA [ECO103_0947] or focB [ECO103_3009].
- Formate [cytosol] => Formate [periplasm]. Formate transport via diffusion (cytoplasm to periplasm), encoded by focA [ECO103_0947] or focB [ECO103_3009].
- ATP [cytosol] + Reduced glutathione [cytosol] + H2O [cytosol] => ADP [cytosol] + Reduced glutathione [periplasm] + H+ [cytosol] + Phosphate [cytosol]. Glutathione export via ABC system (cytoplasm to periplasm), encoded by cydC [ECO103_0929] and cydD [ECO103_0930].
- ATP [cytosol] + Reduced glutathione [periplasm] + H2O [cytosol] => ADP [cytosol] + Reduced glutathione [cytosol] + H+ [cytosol] + Phosphate [cytosol]. Reduced glutathione via ABC system (periplasm), encoded by gsiA [ECO103_0873] and gsiB [ECO103_0874] and gsiC [ECO103_0875] and gsiD [ECO103_0876].
- H+ [periplasm] + Lactose [cytosol] => H+ [cytosol] + Lactose [periplasm]. Lactose transport via proton aniport (periplasm), encoded by setB [ECO103_2645] or setA [ECO103_0072] or ydeA [ECO103_1659].
- H+ [periplasm] + Lactose [periplasm] <=> H+ [cytosol] + Lactose [cytosol]. Lactose transport via proton symport (periplasm), encoded by lacY [ECO103_0325].
- H+ [periplasm] + Melibiose [periplasm] => H+ [cytosol] + Melibiose [cytosol]. Melibiose transport in via symport (periplasm), encoded by melB [ECO103_4872].
- H+ [periplasm] + Melibiose [cytosol] => H+ [cytosol] + Melibiose [periplasm]. Melibiose transport in via antiport (periplasm), encoded by ydeA [ECO103_1659].
- ATP [cytosol] + H2O [cytosol] + Spermidine [periplasm] => ADP [cytosol] + H+ [cytosol] + Phosphate [cytosol] + Spermidine [cytosol]. Spermidine transport via ABC system (periplasm) (EC 3.6.3.31), encoded by (potA [ECO103_1233] and potB [ECO103_1232] and potC [ECO103_1169] and potD [ECO103_1168]) or (ydcS [ECO103_1570] and ydcT [ECO103_1571] and ydcU [ECO103_1572] and ydcV [ECO103_1573]).
- H+ [periplasm] + Spermidine [cytosol] => H+ [cytosol] + Spermidine [periplasm]. Spermidine transport out via proton antiport (periplasm), encoded by mdtI [ECO103_1739] and mdtJ [ECO103_1740].
- ATP [cytosol] + H2O [cytosol] + L-Threonine [periplasm] => ADP [cytosol] + H+ [cytosol] + Phosphate [cytosol] + L-Threonine [cytosol]. L-threonine transport via ABC system (periplasm), encoded by livF [ECO103_4174] and livG [ECO103_4175] and livH [ECO103_4177] and livJ [ECO103_4180] and livM [ECO103_4176].
- H+ [periplasm] + L-Threonine [cytosol] => H+ [cytosol] + L-Threonine [periplasm]. L-threonine efflux transport via proton antiport (periplasm), encoded by rhtA [ECO103_0849] or rhtC [ECO103_4340].
- H+ [periplasm] + L-Threonine [periplasm] <=> H+ [cytosol] + L-Threonine [cytosol]. L-threonine reversible transport via proton symport (periplasm), encoded by tdcC [ECO103_3863].
- Sodium [periplasm] + L-Threonine [periplasm] => Sodium [cytosol] + L-Threonine [cytosol]. L-threonine  via sodium symport (periplasm), encoded by sstT [ECO103_3834].
- D Arabinose [periplasm] + H+ [periplasm] <=> D Arabinose [cytosol] + H+ [cytosol]. D-arabinose transport via proton symport (periplasm), encoded by araE [ECO103_3401].
- D Arabinose [cytosol] + H+ [periplasm] => D Arabinose [periplasm] + H+ [cytosol]. D-arabinose transport via proton antiport (periplasm), encoded by ydeA [ECO103_1659].
- D Arabinose [periplasm] + ATP [cytosol] + H2O [cytosol] => ADP [cytosol] + D Arabinose [cytosol] + H+ [cytosol] + Phosphate [cytosol]. D-arabinose transport via ABC system (periplasm), encoded by araF [ECO103_2160] and araG [ECO103_2159] and araH [ECO103_2158].